A drug

## Properties
Formula: C20H36O2
Exact mass: 310.2841
Mol weight: 308.50

## Efficacy
Lipid peroxidation inhibitor

Name of this drug: Deulinoleate ethyl (USAN)
KEGG drug D12361

## Comment
Treatment of neurological genetic disorders

## Cross-references
CAS: 1404475-07-5
PubChem: 497620774
